Drug: Bexarotene (JAN/USAN/INN)
KEGG drug D03106
Also called: Targretin (TN)

Properties
  Formula: C24H28O2
  Exact mass: 348.2089
  Mol weight: 348.48

Efficacy
  Antineoplastic

Diseases
  Cutaneous T-cell lymphoma

Targets
  NR2B (RXR)

Pathways of the targets
  PPAR signaling pathway (hsa03320)
  Adipocytokine signaling pathway (hsa04920)
  Pathways in cancer (hsa05200)

Interactions
  CYP induction: CYP3A

Class
  Vitamin and mineral
  DG01604  Retinol derivative
  Metabolizing enzyme inducer
  DG02853  CYP3A/CYP3A4 inducer

Classification
  Anatomical Therapeutic Chemical (ATC) classification > L ANTINEOPLASTIC AND IMMUNOMODULATING AGENTS > L01 ANTINEOPLASTIC AGENTS > L01X OTHER ANTINEOPLASTIC AGENTS > L01XF Retinoids for cancer treatment > L01XF03 Bexarotene
  USP drug classification > Antineoplastics > Retinoids > Bexarotene
  Therapeutic category of drugs in Japan > 4  Agents affecting cellular function > 42  Antineoplastics > 429  Miscellaneous > 4291  Other Antitumors
  Drug groups > Vitamin and mineral > DG01604  Retinol derivative
  Drug groups > Metabolizing enzyme inducer > DG02853  CYP3A/CYP3A4 inducer
  Target-based classification of drugs > Nuclear receptors > Hepatocyte nuclear factor 4 like receptors > Retinoid X receptor (RXR) > NR2B (RXR)
  New drug approvals in the USA [br08319.html] > New molecular entities and new therapeutic biological products
  New drug approvals in Europe [br08329.html] > European public assessment reports (EPAR) authorised medicine
  New drug approvals in Japan [br08318.html] > Drugs with new active ingredients
  New drug approvals in the USA, Europe and Japan [br08328.html] > Approval dates by FDA, EMA and PMDA
  Drug metabolizing enzymes and transporters [br08309.html] > Drug metabolizing enzymes

Comment
  Therapeutic category: 4291
  ATC code: L01XF03
  Product: D03106<JP/US>

Cross-references
  CAS: 153559-49-0
  PubChem: 17397261
  ChEBI: 50859
  PDB-CCD: 9RA[PDBj]
  LigandBox: D03106
  J-GLOBAL: J612.549B
